2,2',3,3',4,5,5',6,6'-nonabromodiphenyl ether
Homo sapiens, Comparative Toxicogenomics Database, MeSH C512046

Effects on cell and tissue processes:
- 2,2',3,3',4,5,5',6,6'-nonabromodiphenyl ether affects hormone metabolic process, in Serum (PMID 23333513)
